A KEGG ortholog group

Pathways
MAPK signaling pathway - fly (map04013)
Apoptosis - fly (map04214)
Axon regeneration (map04361)
Toll and Imd signaling pathway (map04624)

Functional classification
KEGG Orthology (KO) > Brite Hierarchies > Protein families: genetic information processing > Transcription factors
Transcription factors > Eukaryotic type > Basic leucine zipper (bZIP) > AP-1(-like) components, Fos

This ortholog is fos-like antigen, invertebrate.
KEGG ortholog K09031
Symbol: FOSLN

Genes in model organisms
Drosophila melanogaster (fruit fly): kay
Caenorhabditis elegans (nematode): fos-1

References
Perkins KK et al. The Drosophila Fos-related AP-1 protein is a developmentally regulated transcription factor. Genes Dev 4:822-34 (1990) PMID:2116361
